Candidate Homo sapiens genes, from OCR of the figure and alias matching: MTOR, BRCA1, BRCA2, H2AX, RAD51, BAX, CDK1

Caption: Diagram showing that the model proposed for two dual PI3K/mTOR inhibitors (BEZ235 or PI103) combined with RT induces cell cycle redistribution and apoptosis, increases DNA DSB, reduces autophagy, inactivates NHEJ and HR repair pathways, and enhances radiosensitivity in CaP-RR cells. The results from combination treatment with dual inhibitors and RT were compared with that with single inhibitors and RT or RT alone
Paper: PI3K/Akt/mTOR pathway inhibitors enhance radiosensitivity in radioresistant prostate cancer cells through inducing apoptosis, reducing autophagy, suppressing NHEJ and HR repair pathways. L Chang, et al. Cell Death Dis. 2014 Oct;5(10):e1437. PMC4237243, Figure 5
Pathway figure: PI3K/Akt/mTOR pathway inhibitors enhance radiosensitivity in radioresistant prostate cancer cells through inducing apoptosis, reducing autophagy, suppressing NHEJ and HR repair pathways.
